STC1: innate immunity interactions
Curated in InnateDB. Organism: Homo sapiens.

- STC1 interacts with EGR1 (physical association; STC1 dna). chromatin immunoprecipitation assay, prostate cancer cell line, PMID 19032775